Fatty acid synthesis pathway in S
Saccharomyces cerevisiae cellular engineering for the production of FAME biodiesel. Laiyou Wang, et al. AMB Express. 2024;14(NA). PMC11043267, F4

Fatty acid synthesis pathway in S. cerevisiae and engineering strategies for biodiesel synthesis. Overexpression targets are shown in green, and knockout targets are in red. Metabolic pathways that need to be blocked are marked with a cross. Double arrows represent multiple steps. EMP, Embden-meyerhof pathway; TCA, tricarboxylic acid; pyruvate decarboxylase; SAM, S-adenosylmethionine; SAH, S-adenosine homocysteine; FFA, free fatty acid; FAMEs, fatty acid methyl esters. SAM2 encodes S-andenosyl-l-methionine synthetase; FAA1 and FAA4 encode fatty acyl-CoA synthetase; ADO1 encodes adenosine kinase; POX1 encodes acyl-CoA oxidase; DmJHAMT encodes O-Methyltransferase

Automatic matches of the figure's words to Homo sapiens gene names (unchecked): APRT, MFAP1, MAEA, ACSM3, ATP8A2, AAT1, MYH11
